DRAP1 (DR1-associated protein 1 (negative cofactor 2 alpha))
Signalling relations curated in SPIKE. Organism: Homo sapiens.

Interacts with: TBP (IP) [PMID 16713569]; ZEB1 (IP) [PMID 16713569]; TAF9 (IP) [PMID 16713569]; TK1 (IP) [PMID 16169070, 16713569]; CTBP2 (IP) [PMID 16713569]; ARHGEF10L (Y2H) [PMID 16169070, 17145710]; FLNC (IP) [PMID 16713569]; POLE3 (IP) [PMID 16189514, 16713569]; AK3 (Y2H) [PMID 16189514]; TAF9B (IP) [PMID 16189514, 16713569]; CDKN2C (IP) [PMID 16169070, 16713569]; NFYB (IP) [PMID 16189514, 16713569]; GAPDH (IP) [PMID 16713569]; MRPL22 (IP) [PMID 16713569]; DR1 (IP) [PMID 16713569]; PIK3R3 (IP) [PMID 16189514, 16713569]; TTF2 (IP) [PMID 16713569]; PIP4P1 (IP) [PMID 16713569]; TRIP10 (IP) [PMID 16713569]; COG6 (IP) [PMID 16713569]; FOXH1 (IP) [PMID 12471260, 16713569]; ARHGEF18 (IP) [PMID 16713569]; TOM1 (IP) [PMID 16713569]; CLTC (IP) [PMID 16713569]